MNXR123856: reaction in the MetaNetX namespace

Reaction: a proteinogenic amino acid + 2-Oxo-8-methylthiooctanoic acid = a 2-oxo acid + L-tetrahomomethionine
Not balanced or not checked.
Compounds:
- a proteinogenic amino acid (MNXM1075; metacycM:Amino-Acids-20), C2H4NO2*, charge 0, SMILES [*][C@H]([NH3+])C(=O)[O-]
- 2-Oxo-8-methylthiooctanoic acid (MNXM3821; chebi:80971), C9H16O3S, charge 0, SMILES CSCCCCCCC(=O)C(=O)O
- a 2-oxo acid (named as in the source reaction)
- L-tetrahomomethionine (MNXM730745; chebi:134634), C9H19NO2S, charge 0, SMILES CSCCCCCC[C@H]([NH3+])C(=O)[O-]
EC numbers: 2.6.1

The same reaction in each source database:
- MetaCyc RXNQT-4347: 8-(methylsulfanyl)-2-oxooctanoate + a proteinogenic amino acid <=> L-tetrahomomethionine + a 2-oxo carboxylate
